Reaction: biliverdin IXdelta (MNXM1363720) + Fe(2+) (MNXM1370983) + CO (MNXM726637) + 3 Acceptor (MNXM8975) + 3 H2O (WATER) = heme b (MNXM249) + 3 a reduced two electron carrier (MNXM36) + 3 O2 (MNXM735438)
Not balanced or not checked.
Compounds:
- biliverdin IXdelta (MNXM1363720; chebi:136510), C33H33N4O6, charge -1, SMILES C=CC1=C(C)/C(=C/C2=C(C=C)C(C)C(=O)N2)[NH+]=C1/C=C1\N/C(=C\C2=NC(=O)C(C)=C2CCC(=O)[O-])C(CCC(=O)[O-])=C1C
- Fe(2+) (MNXM1370983; chebi:29033), Fe, charge 2, SMILES [Fe+2]
- CO (MNXM726637; chebi:17245), CO, charge 0, SMILES [C-]#[O+]
- Acceptor (MNXM8975; keggC:C00028)
- H2O (WATER; mnx:WATER), H2O, charge 0, SMILES [H]O[H]
- heme b (MNXM249; chebi:60344), C34H30FeN4O4, charge -2, SMILES C=CC1=C(C)C2=CC3=C(C=C)C(C)=C4C=C5C(C)=C(CCC(=O)[O-])C6=[N+]5[Fe-2]5(N7C(=CC1=[N+]25)C(C)=C(CCC(=O)[O-])C7=C6)N43
- a reduced two electron carrier (MNXM36; metacycM:Donor-H2), H4*, charge 0, SMILES [H][*]([H])([H])[H]
- O2 (MNXM735438; chebi:15379), O2, charge 0, SMILES O=O

The same reaction in each source database:
- MetaCyc: protoheme + 3 dioxygen + 3 a reduced two electron carrier + 3 H+ => biliverdin-IX delta + Fe2+ + carbon monoxide + 3 an oxidized electron carrier + 3 H2O

Names: heme oxygenase (biliverdin-IX-beta and delta-forming)
EC numbers: 1.14.99.58 (heme oxygenase (biliverdin-IX-beta and delta-forming))
Source identifiers: MetaCyc RXN-18339
MetaNetX MNXR163902
